Ube2z (MGI:MGI:1343160)
GO-CAM causal activity model. Organism: Mus musculus.

Annotated activities:
- Ube2z acts causally upstream of or within ubiquitin-dependent protein catabolic process (occurs in cytoplasm; input Ube3a) [genetic interaction: PMID 23499007]
- Ube2z has ubiquitin conjugating enzyme activity; input Ube3a [mutant phenotype: PMID 23499007]